Pathway figure: Gemcitabine metabolic pathway genetic polymorphisms and response in non-small cell lung cancer patients
Paper: Gemcitabine metabolic pathway genetic polymorphisms and response in non-small cell lung cancer patients. Liang Li, et al. Pharmacogenet Genomics. ;22(2):105-116. PMC3259218, F1
Candidate Homo sapiens genes, from OCR of the figure and alias matching: SLC28A1, SLC28A2, SLC29A1, CDA, RRM1, RRM2, DCK, RRM2B, DCTD

Caption: Seventeen genes are known to be involved in the “gemcitabine metabolism pathway”. These include two different types of nucleoside transporters, human equilibrative nucleoside transporters (hENT) and human concentrative nucleoside transporters (hCNT). Gemcitabine has been shown to be a substrate for two hENT family members (SLC29A1 and 29A2) and three hCNT family members (SLC28A1, A2 and A3) [, ]. Once gemcitabine is inside the cell, it is phosphorylated by deoxycytidine kinase (DCK) to form a monophosphorylated metabolite, difluorodeoxycytidine monophosphate (gemcitabineMP) []. This metabolite is subsequently phosphorylated by nucleoside monophosphate (CMPK) and nucleoside diphosphate kinase to generate active forms of the drug, difluorodeoxycytidine diphosphate (gemcitabineDP) and difluorodeoxycytidine triphosphate (gemcitabineTP) []. These phosphorylated gemcitabine metabolites can be dephosphorylated by 5′-nucleotidase (5′-NT) family members [], including 5 known 5′-nucleotidases: NT5C, NT5C1A, NT5C1B, NT5C2 and NT5C3. Gemcitabine is inactivated by deamination catalyzed by cytidine deaminase (CDA) and deoxycytidylate deaminase (DCTD) []. GemcitabineDP can inhibit ribonucleotide reductase (RRM1, RRM2 and RRM2B) enzymes that catalyze reactions which generate deoxynucleoside triphosphates required for DNA synthesis [].
